Organism: Homo sapiens

Complexes listed under this subunit:
1. [this subunit] x2 [PDB; PDB:4m8g]
2. [this subunit], IL1RAPL1 [PDB; PDB:4m92]

Subunit: TUSC3